A biochemical reaction

Equation
Mycinamicin VIII + NADPH + Oxygen + H+ <=> Mycinamicin VII + NADP+ + H2O

Compounds
H2O (C00001, H2O)
NADPH (C00005, C21H30N7O17P3)
NADP+ (C00006, C21H29N7O17P3)
Oxygen (C00007, O2)
H+ (C00080, H)
Mycinamicin VII (C15683, C29H47NO7)
Mycinamicin VIII (C15684, C29H47NO6)

Substrate-product pairs
NADPH / NADP+ (RC00001)
Mycinamicin VII / Mycinamicin VIII (RC03228)

Pathways
Biosynthesis of 12-, 14- and 16-membered macrolides (map00522)
Metabolic pathways (map01100)
Biosynthesis of secondary metabolites (map01110)

Modules
Mycinamicin biosynthesis, malonyl-CoA + methylmalonyl-CoA => protomycinolide IV => mycinamicin II (M00934)

The reaction described above: mycinamicin-VIII,NADPH:oxygen oxidoreductase (21-hydroxylating)
KEGG reaction R10875

Enzymes
(EC 1.14.13.-)

Orthologs
mycinamicin VIII C21 methyl hydroxylase (mycCI, CYP105L2, K24292)
ferredoxin (mycCII, K24530)
